aspernidgulene A1 biosynthetic gene cluster (FunBGCs FBGC00281)

Organism: Aspergillus nidulans FGSC A4
Core enzymes: HR-PKS

Genes, in cluster order
- sdgA (ANIA_01784; CBF85555.1; 2511 aa, -): polyketide synthase SdgA
- sdgD (ANIA_01785; CBF85557.1; 351 aa, +): epoxide hydrolase SdgD
- sdgC (ANIA_01786; CBF85559.1; 475 aa, -): FAD-dependent monooxygenase SdgC
- sdgF (ANIA_01787; CBF85560.1; 479 aa, +): FAD-linked oxidoreductase SdgF

References: PMID 30302871, doi:10.1002/cbic.201800486